4-(Nitrosoamino)-1-(3-pyridinyl)-1-butanone (cpd20818) in ModelSEED biochemistry

formula C9H11N3O2, charge 0, mass 193.0; SMILES O=NNCCCC(=O)c1cccnc1; InChIKey NCSVUFYZLCBFKE-UHFFFAOYSA-N

KEGG C19564

Formed in:
- 4-[(Hydroxymethyl)nitrosoamino]-1-(3-pyridinyl)-1-butanone <=> Formaldehyde + 4-(Nitrosoamino)-1-(3-pyridinyl)-1-butanone (rxn16268)
Consumed in:
- 4-(Nitrosoamino)-1-(3-pyridinyl)-1-butanone <=> N2 + 4-Hydroxy-1-(3-pyridinyl)-1-butanone (rxn16272)